Tricuspid valve edge to edge repair vs replacement – a comparative analysis and future directions
Tricuspid valve edge to edge repair vs replacement – a comparative analysis and future directions. Joseph Hajj, et al. Future Cardiol. 2025 Aug 8;22(1). PMC12773596, F5

Decision pathway for transcatheter treatment of severe tricuspid regurgitation: integrating anatomical feasibility, imaging constraints, and procedural risk

Automatic matches of the figure's words to Homo sapiens gene names (unchecked): SMN1, YES1, RASA1, RGS6, LARGE1
